Haecon_GEMv05: Miscellaneous
Organism: Haemonchus contortus
53 reactions and 42 genes.

1. methanol:hydrogen-peroxide oxidoreductase, EC 1.11.1.6, 1.11.1.7
   H2O2 + methanol -> formaldehyde + 2 H2O  (cytosol)
   Genes: V3C99_007942 or V3C99_013368 or V3C99_013370 or V3C99_013371 or V3C99_015853
   Evidence: PMID 12054464

2. methanol:NAD+ oxidoreductase, EC 1.1.1.244
   methanol + NAD+ -> formaldehyde + H+ + NADH  (cytosol)
   Genes: V3C99_015227 or V3C99_016776

3. MAR05127
   NH4+ <-> H+ + NH3  (cytosol)

4. MAR05128
   NH4+ <-> H+ + NH3  (extracellular)

5. Triphosphate phosphohydrolase, EC 3.6.1.25
   H2O + triphosphate -> H+ + Pi + PPi  (cytosol)
   Evidence: PMID 11278456

6. diphosphate phosphohydrolase
   H2O + PPi -> H+ + 2 Pi  (nucleus)
   Genes: V3C99_010158 or V3C99_016899

7. Triphosphate phosphohydrolase
   H2O + triphosphate -> H+ + Pi + PPi  (mitochondria)

8. MAR08752, EC 1.11.1.7, 1.11.1.8, 1.11.2.2
   H2O2 + methanol -> formaldehyde + 2 H2O  (lysosome)
   Genes: V3C99_007942

9. Ferredoxin:NADP+ oxidoreductase, EC 1.18.1.2
   H+ + NADP+ + 2 reduced ferredoxin <-> NADPH + 2 oxidized ferredoxin  (mitochondria)
   Genes: V3C99_009328

10. Thioredoxin (Ubiquinone 10) Reductase (NADPH), EC 1.8.1.9
   H+ + NADPH + ubiquinone -> NADP+ + ubiquinol  (cytosol)
   Genes: V3C99_009732
   Evidence: PMID 12435734, 8577704, 8999974

11. Thioredoxin (Ubiquinone 10) Reductase (NADH), EC 1.8.1.9
   H+ + NADH + ubiquinone -> NAD+ + ubiquinol  (cytosol)
   Genes: V3C99_009732
   Evidence: PMID 12435734, 8577704, 8999974

12. Steroyl Coenzyme A, Hydrogen-Donor:Oxygen Oxidoreductase Polyunsaturated Fatty Acid Biosynthesis, EC 1.14.19.1
   2 ferrocytochrome B5 + 2 H+ + O2 + palmitoyl-CoA -> 2 ferricytochrome B5 + 2 H2O + palmitoleoyl-CoA  (cytosol)
   Genes: V3C99_007524 or V3C99_007782
   Evidence: PMID 15907797, 17530838, 18286258

13. Steroyl Coenzyme A, Hydrogen-Donor:Oxygen Oxidoreductase Polyunsaturated Fatty Acid Biosynthesis, EC 1.14.19.1
   2 ferrocytochrome B5 + 2 H+ + O2 + stearoyl-CoA -> 2 ferricytochrome B5 + 2 H2O + oleoyl-CoA  (cytosol)
   Genes: V3C99_007524 or V3C99_007782
   Evidence: PMID 15907797, 17530838, 18286258

14. 2-Amino-4-Hydroxy-6- (Erythro-1, 2, 3-Trihydroxypropyl) Dihydropteridine Triphosphate Phosphohydrolase (Alkaline Optimum), EC 3.1.3.1
   3 H2O + 6-[(1S,2R)-1,2-dihydroxy-3-triphosphooxypropyl]-7,8-dihydropterin <-> dihydroneopterin + 2 H+ + 3 Pi  (extracellular)
   Genes: V3C99_008215
   Evidence: PMID 1730777

15. Sterol O-Acyltransferase, EC 2.3.1.26
   cholesterol + (2E)-hexadecenoyl-CoA -> cholesterol-ester-palmn + CoA  (endoplasmic reticulum)
   Genes: V3C99_004758
   Evidence: PMID 2760547, 7822296, 9242919

16. Glycerol-3-Phosphate 1-O-Acyltransferase, EC 2.3.1.15
   sn-glycerol-3-phosphate + (2E)-hexadecenoyl-CoA -> 1-acylglycerol-3P-palmn + CoA  (cytosol)
   Genes: V3C99_017416
   Evidence: PMID 12573444, 17170135, 17389595

17. D-Galactosyl-N-Acetyl-D-Galactosaminyl- (N-Acetylneuraminyl)-D- Galactosyl-D-Glucosylceramide Galactohydrolase, EC 3.2.1.23
   H2O + GM1 -> galactose + GM2  (extracellular)
   Genes: V3C99_008085
   Evidence: PMID 12133002, 4475632, 5810070

18. 2-Deoxyuridine 5-Diphosphate:Oxidized-Thioredoxin 2-Oxidoreductase, EC 1.17.4.1
   dADP + H2O + oxidized thioredoxin -> ADP + thioredoxin  (mitochondria)
   Genes: (V3C99_000041 and V3C99_001910 and V3C99_014447) or (V3C99_000041 and V3C99_001910)
   Evidence: PMID 5553404, 5671058

19. 2-Deoxyuridine 5-Diphosphate:Oxidized-Thioredoxin 2-Oxidoreductase, EC 1.17.4.1
   dGDP + H2O + oxidized thioredoxin -> GDP + thioredoxin  (mitochondria)
   Genes: (V3C99_000041 and V3C99_001910 and V3C99_014447) or (V3C99_000041 and V3C99_001910)
   Evidence: PMID 5553404, 5671058

20. Long-Chain-Acyl Coenzyme A Dehydrogenase, EC 2.3.1.86
   gamma-linolenoyl-CoA + 4 H+ + 2 malonyl-CoA + 2 NADPH + 2 O2 -> 4 CO2 + 2 CoA + dihomo-gamma-linolenoyl-CoA + 2 H2O + 2 NADP+  (endoplasmic reticulum)

21. Dihydrolipoyl Dehydrogenase, EC 1.8.1.4
   H+ + H2O2 + thiocyanate <-> H2O + hypothiocyanite  (lysosome)
   Genes: V3C99_007942
   Evidence: PMID 11013238, 9665099

22. MAR02639
   H2O + beta-casomorphin <-> isoleucine + beta-casomorphin (1-6)  (extracellular)
   Genes: V3C99_017307
   Evidence: PMID 10969042, 11815627

23. MAR02641, EC 3.1.6.2
   H2O + neocasomorphin <-> isoleucine + neocasomorphin (1-5)  (extracellular)
   Genes: V3C99_017307
   Evidence: PMID 10969042, 11815627

24. MAR02643
   H2O + apelin-13 <-> phenylalanine + apelin-(1-12)  (extracellular)
   Genes: V3C99_017307
   Evidence: PMID 10969042, 11384769, 11815627

25. Chymase, EC 3.4.21.39
   2 H2O + kinetensin <-> leucine + phenylalanine + kinetensin 1-7  (extracellular)
   Genes: V3C99_002654
   Evidence: PMID 1800960

26. Carboxypeptidase A, EC 3.4.17.1
   H2O + kinetensin <-> leucine + kinetensin 1-8  (extracellular)
   Genes: V3C99_003539 or V3C99_003985
   Evidence: PMID 1800960

27. Carboxypeptidase A, EC 3.4.17.1
   H2O + neuromedin N <-> leucine + neuromedin N(1-4)  (extracellular)
   Genes: V3C99_003539 or V3C99_003985
   Evidence: PMID 1309362

28. Peroxidase, EC 1.11.1.7
   3 H2O2 + 2 Cyanosulfurous Acid Anion -> 6 H+ + 2 H2O + 2 sulfite + 2 Cyanate  (cytosol)
   Genes: V3C99_007942
   Evidence: PMID 11013238

29. Peroxidase, EC 1.11.1.7
   3 H2O2 + 2 Cyanosulfurous Acid Anion -> 6 H+ + 2 H2O + 2 sulfite + 2 Cyanate  (lysosome)
   Genes: V3C99_007942
   Evidence: PMID 11013238

30. Thimet Oligopeptidase, EC 3.4.24.15
   2 H2O + Dynorphin B <-> dynorphin A-(1-5) + Dynorphin B (10-13) + Dynorphin B (6-9)  (cytosol)
   Evidence: PMID 11284698, 8373360

31. MAR03039
   H+ + NADH + O2 + 8-Dehydrocholesterol -> H2O + NAD+ + 27Alpha-Hydroxy-8-Dehydrocholesterol  (cytosol)
   Evidence: PMID 11254748, 12581873

32. Glucuronosyltransferase, EC 2.4.1.17
   UDP-glucuronate + 3-carboxy-alpha-chromanol -> UDP + alpha-CEHC-glucuronide  (endoplasmic reticulum)
   Genes: V3C99_007068 or V3C99_007069 or V3C99_007540 or V3C99_012650 or V3C99_012940 or V3C99_012941
   Evidence: PMID 10191290

33. Glucuronosyltransferase, EC 2.4.1.17
   UDP-glucuronate + gamma-carboxyethyl-hydroxychroman -> UDP + gamma-CEHC-glucuronide  (endoplasmic reticulum)
   Genes: V3C99_007068 or V3C99_007069 or V3C99_007540 or V3C99_012650 or V3C99_012940 or V3C99_012941
   Evidence: PMID 10191290

34. MAR03126, EC 2.5.1.18
   H2O + 5-Ht-Moduline <-> L-Leucyl-L-Serine + L-Alanyl-L-Leucine  (cytosol)
   Evidence: PMID 10440096

35. Peptidyl-Dipeptidase A, EC 3.4.15.1
   H2O + N-acetyl-seryl-aspartyl-lysyl-proline <-> N-acetyl-seryl-aspartate + lysyl-proline  (extracellular)
   Genes: V3C99_017307
   Evidence: PMID 11244003

36. Quinine 3-Monooxygenase, EC 1.14.13.67
   H+ + NADPH + O2 + Diazepam -> formaldehyde + H2O + NADP+ + Nordazepam  (cytosol)
   Evidence: PMID 9586962

37. Quinine 3-Monooxygenase, EC 1.14.13.67
   H+ + NADPH + O2 + Diazepam -> H2O + NADP+ + formaldehyde + Nordazepam  (endoplasmic reticulum)
   Genes: V3C99_008127
   Evidence: PMID 9586962

38. Peroxidase, EC 1.11.1.7
   H+ + H2O2 + chloride <-> H2O + hypochlorite  (lysosome)
   Genes: V3C99_007942
   Evidence: PMID 10753880

39. Peroxidase, EC 1.11.1.7
   H+ + hypochlorite + nitrite <-> H2O + nitryl-chloride  (lysosome)
   Genes: V3C99_007942
   Evidence: PMID 9450756

40. Beta-Glucuronidase, EC 3.2.1.31
   H2O + gamma-CEHC-glucuronide <-> glucuronate + H+ + gamma-carboxyethyl-hydroxychroman  (lysosome)
   Genes: V3C99_003803
   Evidence: PMID 10191290

41. Beta-Glucuronidase, EC 3.2.1.31
   H2O + alpha-CEHC-glucuronide <-> glucuronate + H+ + 3-carboxy-alpha-chromanol  (lysosome)
   Genes: V3C99_003803
   Evidence: PMID 10191290, 10690708, 11087858, 11818531

42. Glucuronosyltransferase, EC 2.4.1.17
   UDP-glucuronate + 2-Hydroxyamino-3,8-Dimethylimidazo[4,5-F]Quinoxaline -> H+ + UDP + 2-Hydroxyamino-Meiqx-N2-(Beta-1-Glucosiduronyl)-2-Hydroxyamino-3,8-Dimethylimidazo[4,5-F]Quinoxaline  (cytosol)
   Genes: V3C99_007068 or V3C99_007540
   Evidence: PMID 10537291

43. Glucuronosyltransferase, EC 2.4.1.17
   UDP-glucuronate + 2-Hydroxyamino-3,8-Dimethylimidazo[4,5-F]Quinoxaline -> H+ + UDP + 2-Hydroxyamino-Meiqx-N2-(Beta-1-Glucosiduronyl)-2-Hydroxyamino-3,8-Dimethylimidazo[4,5-F]Quinoxaline  (endoplasmic reticulum)
   Genes: V3C99_007068 or V3C99_007069 or V3C99_007540 or V3C99_012650 or V3C99_012940 or V3C99_012941
   Evidence: PMID 10537291

44. MAR03261
   3 DHA + 5 H+ + 5 O2- -> 3 10-peroxy-docosahexaenoate + 4 H2O  (cytosol)
   Evidence: PMID 10694406

45. MAR03914, EC 1.14.13.30
   3-(methylthio)propionic acid <-> Methanethiol + Acrylate  (cytosol)
   Evidence: PMID 479166

46. Band Membrane Protein-Methyltransferase
   SAM + Band Membrane Protein (Universal, Erythrocyte --> 2.1,3,4.1) <-> H+ + SAH + Band Membrane Protein (Methylated, Universal, Erythrocyte -> 2.1,3,4.1)  (cytosol)
   Evidence: PMID 21749716

47. Oxaloacetate Decarboxylase
   H+ + OAA -> CO2 + pyruvate  (cytosol)
   Genes: V3C99_008245
   Evidence: PMID 25575590

48. Transport of De-Fuc Form of Pa6, Lysosomal
   de-Fuc form of PA6 (wo peptide linkage) [cytosol] <-> de-Fuc form of PA6 (wo peptide linkage) [lysosome]

49. MAR10070
   oxidized dithiothreitol + 3-hydroxy-2-methyl-3-phytyl-2,3-dihydronaphthoquinone -> dithiothreitol + 2,3-epoxy-2,3-dihydro-2-methyl-3-phytyl-1,4-naphthoquinone  (cytosol)

50. MAR20110
   H+ + OAA -> CO2 + pyruvate  (mitochondria)
   Genes: V3C99_008245
   Evidence: PMID 25575590

51. MAR20014
   FADH2 + O2 -> FAD + H2O2  (peroxisome)
   Genes: V3C99_004769 or V3C99_006169 or V3C99_007776 or V3C99_015739 or V3C99_017320
   Evidence: PMID 30378035

52. MAR20167
   ubiquinone [mitochondria] + FMNH2 [cytosol] <-> FMN [cytosol] + ubiquinol [mitochondria]
   Genes: V3C99_003607 or V3C99_015081
   Evidence: PMID 34428349

53. MAR20168
   [protein]-N6-(lipoyl)lysine [cytosol] -> lipoamide [mitochondria]
   Genes: V3C99_001885 or V3C99_001902
   Evidence: PMID 29987032